Organism: Oryza sativa

Steps in order:

Step 1. choline transport into chloroplast
Equation: Cho [cytosol] → Cho [chloroplast]
Where:
  Cho = choline
Followed by: step 2

Step 2. choline+O2+a reduced ferredoxin+H+->betaine aldehyde hydrate+H2O+an oxidized ferredoxin
Equation: O2 + a reduced ferredoxin + H+ + Cho → betaine aldehyde hydrate + H2O + an oxidized ferredoxin
Location: chloroplast
Catalyst: Choline monooxygenase, choline monooxygenase activity (EC 1.14.15.7)
Where:
  Choline monooxygenase = any of CMO (Os06g0698785)
Followed by: step 3

Step 3. betaine aldehyde hydrate->betaine aldehyde+H2O
Equation: betaine aldehyde hydrate → BETALD + H2O
Location: chloroplast
spontaneous reaction
Where:
  BETALD = betaine aldehyde
Followed by: step 4

Step 4. betaine-aldehyde dehydrogenase
Equation: BETALD + NAD+ + H2O → BET + NADH
Location: chloroplast
Catalyst: Betain aldehyde dehydrogenase, betaine-aldehyde dehydrogenase (NAD+) activity (EC 1.2.1.8)
Where:
  BET = glycine betaine
  Betain aldehyde dehydrogenase = any of BADH2, BADH1

Participating genes (3): BADH1, BADH2, Os06g0698785

Pathway: Glycine betaine biosynthesis III
Plant Reactome R-OSA-1119579

Parent pathway: Amino acid biosynthesis

Glycinebetaine (GB) is present abundantly in chloroplast where it plays a vital role in adjustment and protection of thylakoid membrane, thereby maintaining photosynthetic efficiency. In higher plants, GB is synthesized in chloroplast from serine via ethanolamine, choline, and betaine aldehyde. Choline is converted to betaine aldehyde, by choline monooxygenase (CMO), which is then converted to GB by betaine aldehyde dehydrogenase (BADH) (Ashraf and Foolad, 2007 ). GB is known to accumulate in response to stress in many crop plants, including sugar beet (Beta vulgaris), spinach (Spinacia oleracea), barley (Hordeum vulgare), wheat (Triticum aestivum), and sorghum (Sorghum bicolor).
Some plant species such as rice (Oryza sativa), mustard (Brassica spp.), Arabidopsis (Arabidopsis thaliana) and tobacco (Nicotiana tabacum) naturally do not produce GB under stress or non-stress conditions ( Rhodes and Hanson, 1993). Although Oryza sativa is closely related to poaceous species such as maize, wheat, sorghum, and barley which are able to accumulate GB during encountering stressed environments (Hanson and Scott, 1980; Lerma et al. 1991; Ishitani et al. 1993; Jagendorf and Takabe, 2001; Yang et al. 2003). It is postulated that the endogenous rice Choline Monooxygenase (CMO) gene might be functionless and unable to effectively convert choline into betaine aldehyde (Luo et al. 2012; Yu et al. 2014).
Even absence of glycine betaine in Oryza sativa, this pathway will help in curation for projected species.
Data source: RiceCyc
PMID: 22569963, 16510513, 24991566, 11481443, 17635219